Regulon: NhaR regulon
Species: Shewanella halifaxensis HAW-EB4
Database: RegPrecise 3
Biological process: Osmotic stress response
Effector: Potassium ion
Regulator family: LysR
Regulator locus tag: Shal_1073
Regulog: NhaR - Shewanellaceae
Regulator type: Transcription factor
Regulation mode: activator
Size: 8 genes in 2 operons
Method: comparative genomics reconstruction; positions are relative to the first gene's start codon

Regulated operons:
Operon ccoH-ccoI-ccoS-SO2357-fnr
  Site: CCTCGTCATTAACGAGG at -114 (score 5.3)
  ccoH (Shal_2201): Cbb3-type cytochrome oxidase assembly protein
  ccoI (Shal_2202): Cbb3-type cytochrome oxidase, copper translocating P-ATPase
  ccoS (Shal_2203): Cbb3-type cytochrome oxidase assembly protein
  SO2357 (Shal_2204): Integral membrane protein
  fnr (Shal_2205): Fumarate and nitrate reduction regulatory protein, Crp family
Operon nhaA-SO1337-nhaR
  Sites: CTTCGATTTTTTCGAGT at -292 (score 4.7); CTTCGGATATCCCGATG at -97 (score 4.6)
  nhaA (Shal_1071): Na+/H+ antiporter NhaA
  SO1337 (Shal_1072): hypothetical protein
  nhaR (Shal_1073): Transcriptional activator of sodium-proton antiporter, LysR family
